Reaction: NADP+ + KPR-(R)-Pantoate complex <-> KPR-NADP+-(R)-Pantoate complex (SABIO-RK)

Escherichia coli: enzyme, panE (P0A9J4). Source: Crystal structure of Escherichia coli ketopantoate reductase in a ternary complex with NADP+ and pantoate bound: substrate recognition, conformational change, and cooperativity (PMID 17229734).
  KPR-(R)-Pantoate complex + NADP+ => KPR-NADP+-(R)-Pantoate complex; Kd(NADP+) 9.4e-06 ± 1.2e-06 M, concentration(KPR-(R)-Pantoate complex) 0.008 M, concentration(NADP+) 0 to 0.0007 M, concentration(Enzyme) 5e-05 M